RHEA:71895: dGTP + NAD(+) = N(2)-(ADP-D-ribosyl)-dGTP + nicotinamide + H(+)

Left side:
- dGTP [dGTP(4−)]: CHEBI:61429; formula C10H12N5O13P3, charge -4; SMILES Nc1nc2c(ncn2[C@H]2C[C@H](O)[C@@H](COP(=O)([O-])OP(=O)([O-])OP(=O)([O-])[O-])O2)c(=O)[nH]1
- NAD(+) [NAD(1−)]: CHEBI:57540; formula C21H26N7O14P2, charge -1; SMILES NC(=O)c1ccc[n+]([C@@H]2O[C@H](COP(=O)([O-])OP(=O)([O-])OC[C@H]3O[C@@H](n4cnc5c(N)ncnc54)[C@H](O)[C@@H]3O)[C@@H](O)[C@H]2O)c1
Right side:
- N(2)-(ADP-D-ribosyl)-dGTP [N2-(ADP-D-ribosyl)-dGTP(6−)]: CHEBI:142720; formula C25H31N10O26P5, charge -6; SMILES Nc1ncnc2c1ncn2[C@@H]1O[C@H](COP(=O)([O-])OP(=O)([O-])OC[C@H]2OC(Nc3nc4c(ncn4[C@H]4C[C@H](O)[C@@H](COP(=O)([O-])OP(=O)([O-])OP(=O)([O-])[O-])O4)c(=O)[nH]3)[C@H](O)[C@@H]2O)[C@@H](O)[C@H]1O
- nicotinamide: CHEBI:17154; formula C6H6N2O, charge 0; SMILES NC(=O)c1cccnc1
- H(+) [hydron]: CHEBI:15378; formula H, charge 1; SMILES [H+]
Reaction SMILES (left to right): N/C1=N/C2=C(N=CN2[C@H]2C[C@H](O)[C@@H](COP(=O)([O-])OP(=O)([O-])OP(=O)([O-])[O-])O2)C(=O)N1.NC(=O)C1=CC=C[N+]([C@@H]2O[C@H](COP(=O)([O-])OP(=O)([O-])OC[C@H]3O[C@@H](N4C=NC5=C4N=CN=C5N)[C@H](O)[C@@H]3O)[C@@H](O)[C@H]2O)=C1>>NC1=NC=NC2=C1N=CN2[C@@H]1O[C@H](COP(=O)([O-])OP(=O)([O-])OC[C@H]2OC(NC3=NC4=C(N=CN4[C@H]4C[C@H](O)[C@@H](COP(=O)([O-])OP(=O)([O-])OP(=O)([O-])[O-])O4)C(=O)N3)[C@H](O)[C@@H]2O)[C@@H](O)[C@H]1O.NC(=O)C1=CC=CN=C1.[H+]
Status: approved, chemically balanced.

Enzymes curated in Swiss-Prot (1 proteins, 1 organisms):
- Streptomyces coelicolor (strain ATCC BAA-471 / A3(2) / M145): SCO5461, Guanine-specific ADP-ribosyl transferase (Q9L1E4; experimental; PMID:23212047)

Literature: PMID:23212047
